Organism: Shewanella woodyi (strain ATCC 51908 / MS32)

Member: 4-hydroxybenzoate octaprenyltransferase, gene ubiA (Swoo_4497), UniProt B1KKU2, EC 2.5.1.39
  all-trans-octaprenyl diphosphate + 4-hydroxybenzoate = 4-hydroxy-3-(all-trans-octaprenyl)benzoate + diphosphate [RHEA:27782]
  Cofactors: Mg(2+)
  Location: Cell inner membrane; Multi-pass membrane protein
  Function: Catalyzes the prenylation of para-hydroxybenzoate (PHB) with an all-trans polyprenyl group. Mediates the second step in the final reaction sequence of ubiquinone-8 (UQ-8) biosynthesis, which is the condensation of the polyisoprenoid side chain with PHB, generating the first membrane-bound Q intermediate 3-octaprenyl-4-hydroxybenzoate.
  Evidence for the pathway: by sequence model
Member: 3-octaprenyl-4-hydroxybenzoate carboxy-lyase, gene ubiD (Swoo_4444), UniProt B1KK65, EC 4.1.1.98
  a 4-hydroxy-3-(all-trans-polyprenyl)benzoate + H(+) = a 2-(all-trans-polyprenyl)phenol + CO2 [RHEA:41680]
  Cofactors: prenylated FMN, Mn(2+)
  Location: Cell membrane; Peripheral membrane protein
  Evidence for the pathway: by sequence model
Member: Ubiquinone/menaquinone biosynthesis C-methyltransferase UbiE, gene ubiE (Swoo_0527), UniProt B1KR07, EC 2.1.1.163, 2.1.1.201
  a 2-demethylmenaquinol + S-adenosyl-L-methionine = a menaquinol + S-adenosyl-L-homocysteine + H(+) [RHEA:42640]
  a 2-methoxy-6-(all-trans-polyprenyl)benzene-1,4-diol + S-adenosyl-L-methionine = a 5-methoxy-2-methyl-3-(all-trans-polyprenyl)benzene-1,4-diol + S-adenosyl-L-homocysteine + H(+) [RHEA:28286]
  Function: Methyltransferase required for the conversion of demethylmenaquinol (DMKH2) to menaquinol (MKH2) and the conversion of 2-polyprenyl-6-methoxy-1,4-benzoquinol (DDMQH2) to 2-polyprenyl-3-methyl-6-methoxy-1,4-benzoquinol (DMQH2).
  Evidence for the pathway: by sequence model
Regulator: Probable protein kinase UbiB, gene ubiB (Swoo_0525), UniProt B1KR05, EC 2.7.-.-
  Location: Cell inner membrane; Multi-pass membrane protein
  Function: Is probably a protein kinase regulator of UbiI activity which is involved in aerobic coenzyme Q (ubiquinone) biosynthesis.

Pathway: ubiquinone biosynthesis (cofactor biosynthesis) in Shewanella woodyi (strain ATCC 51908 / MS32).
